# RNA processing and modification

Organism: Bacteria and Archaea
Source: COG database 2024

Orthologous groups:
- Rnd: Ribonuclease D, nanoRNase NrnC or deoxydinuclease (diDNase) (COG0349)
- RCL1: RNA 3'-terminal phosphate cyclase (COG0430)
- RnpA: RNase P protein component (COG0594)
- YciV: 5'-3' exoribonuclease/diribonuclease TrpH/YciV (RNase AM), contains PHP domain (COG0613)
- NrnA: nanoRNase/pAp phosphatase, hydrolyzes c-di-AMP and oligoRNAs (COG0618)
- RraA: RNA degradosome component RraA (regulator of RNase E activity) (COG0684)
- Bifunctional DNase/RNase (COG1259)
- POP5: RNase P/RNase MRP subunit POP5 (COG1369)
- HARP: Minimal protein-only RNase P, involved in pre-tRNA 5'-end processing (COG1458)
- POP4: RNase P/RNase MRP subunit p29 (COG1588)
- RPP1: RNase P/RNase MRP subunit p30 (COG1603)
- Orn: Oligoribonuclease (3'-5' exoribonuclease) (COG1949)
- C3PO: RNA-processing enzyme, translin family (COG2178)
- RnpM: RNase P modulator protein RnpM, YlxR/DUF448 family (COG2740)
- RraB: Regulator of RNase E activity RraB (COG3076)
- Rae1: EndoRNase involved in mRNA decay, NYN (Nedd4-BP1/Rae1/YacP nuclease) family,  contains PIN domain (COG3688)
- YhcR: DNA/RNA endonuclease YhcR, contains UshA esterase domain (COG4085)
- VapC: RNA interferase (RNase) VapC, contains PIN domain (COG4113)
- MYG1: 3'-5' RNA exonuclease MYG1 involved in processing mRNA and rRNA, MYG1/UPF0160 family (COG4286)
- PBP1: PAB1-binding protein, interacts with poly(A)-binding protein (COG5180)
- PAP1: Poly(A) polymerase Pap1 (COG5186)
- YjiS: RNA-binding protein CcaF1 involved in sRNA maturation, turnover, C and P metabolism, and intracellular survival, YjiS/DUF1127 family (COG5457)
